AMP biosynthesis via de novo pathway in Phytophthora infestans (strain T30-4) (Potato late blight agent)

Class: Purine metabolism

Sub-pathway: AMP from IMP
Step 1 of 2: Adenylosuccinate synthetase, gene PITG_16736, UniProt D0NVH9, EC 6.3.4.4
  IMP + L-aspartate + GTP = N(6)-(1,2-dicarboxyethyl)-AMP + GDP + phosphate + 2 H(+) [RHEA:15753]
  Cofactors: Mg(2+)
  Location: Cytoplasm
  Function: Plays an important role in the de novo pathway and in the salvage pathway of purine nucleotide biosynthesis. Catalyzes the first committed step in the biosynthesis of AMP from IMP (By similarity).
  Evidence for the pathway: by sequence model
